Reaction: N(2)-succinyl-L-ornithine + CO2 + 2 NH4(+) = N(2)-succinyl-L-arginine + 2 H(+) + 2 H2O
Mass and charge balanced.
Compounds:
- N(2)-succinyl-L-ornithine (MNXM1152; chebi:58514), C9H15N2O5, charge -1, SMILES [NH3+]CCC[C@H](NC(=O)CCC(=O)[O-])C(=O)[O-]
- CO2 (MNXM13; chebi:16526), CO2, charge 0, SMILES O=C=O
- NH4(+) (MNXM729302; chebi:28938), H4N, charge 1, SMILES [H][N+]([H])([H])[H]
- N(2)-succinyl-L-arginine (MNXM1756; chebi:58241), C10H17N4O5, charge -1, SMILES NC(=[NH2+])NCCC[C@H](NC(=O)CCC(=O)[O-])C(=O)[O-]
- H(+) (MNXM1; mnx:PROTON), H, charge 1, SMILES [H+]
- H2O (WATER; mnx:WATER), H2O, charge 0, SMILES [H]O[H]

The same reaction in each source database:
- BiGG: CO2 CO2 + 2 Ammonium + N2-Succinyl-L-ornithine = 2 H+ + 2 H2O H2O + N2-Succinyl-L-arginine
- KEGG: N2-Succinyl-L-arginine + 2 H2O <=> N2-Succinyl-L-ornithine + CO2 + 2 Ammonia
- MetaCyc: 2 H+ + N2-succinyl-L-arginine + 2 H2O => 2 ammonium + N2-succinyl-L-ornithine + CO2
- Rhea: N(2)-succinyl-L-arginine + 2 H2O + 2 H(+) = N(2)-succinyl-L-ornithine + 2 NH4(+) + CO2
- ModelSEED: 2 H2O + 2 H+ + N2-Succinyl-L-arginine = CO2 + 2 NH3 + N2-Succinyl-L-ornithine
- VMH: 2 h + 2 Water + N2-Succinyl-L-arginine => 2 Ammonium + Carbon dioxide + N2-Succinyl-L-ornithine

Names: Succinylarginine dihydrolase; N2-succinyl-L-arginine iminohydrolase (decarboxylating); 2-N-succinyl-L-arginine iminohydrolase (decarboxylating); AruB; AstB; N-succinylarginine dihydrolase; N2-succinylarginine dihydrolase; R04189; arginine succinylhydrolase; SADH; rxn799_x; rxn799_g
EC numbers: 2.6.1.69 (Deleted entry); 3.5.3.23 (N-succinylarginine dihydrolase)
Source identifiers: BiGG SADH, KEGG R04189, MetaCyc SUCCARGDIHYDRO-RXN, Rhea 19533, ModelSEED rxn02927, ModelSEED rxn30059, ModelSEED rxn33723, ModelSEED rxn33730, VMH SADH
MetaNetX MNXR104239
